mir20a (ZFIN:ZDB-MIRNAG-050103-7)
GO-CAM causal activity model. Organism: Danio rerio.

Annotated activities:
- dre-mir-20a acts causally upstream of or within miRNA-mediated gene silencing by inhibition of translation [direct assay: PMID 25833418]
- dre-mir-20a has no recorded molecular function [no data found: GO_REF:0000015]
- dre-mir-20a acts causally upstream of or within miRNA-mediated post-transcriptional gene silencing [author statement without traceable support: PMID 11679670]
Other statements:
- dre-mir-20a has no recorded location [no data found: GO_REF:0000015]